N(7)-methylguanine-tRNA biosynthesis in Desulfitobacterium hafniense (strain Y51)

Class: tRNA modification

Member: tRNA (guanine-N(7)-)-methyltransferase, gene trmB (DSY2003), UniProt Q24W00, EC 2.1.1.33
  guanosine(46) in tRNA + S-adenosyl-L-methionine = N(7)-methylguanosine(46) in tRNA + S-adenosyl-L-homocysteine [RHEA:42708]
  Evidence for the pathway: by sequence model
